# ptger2a, prostaglandin E receptor 2a (subtype EP2) (Danio rerio)

Lipid-related gene in the LIPID MAPS Proteome Database (LMP011677). Gene ID 393608. UniProt Q6PFT8.

Synonyms: ptger2; ptger2l; zgc:63974
Similarity: Belongs to the G-protein coupled receptor 1 family.
GO function: prostaglandin E receptor activity (IEA)
GO component: integral component of membrane (IEA)
Domains: G protein-coupled receptor, rhodopsin-like; GPCR, rhodopsin-like, 7TM; Prostacyclin (prostanoid IP) receptor; Prostanoid EP2 receptor; Prostanoid receptor